5-hydroxytryptamine receptor 2A (gene HTR2A, UniProt Q5R4Q6, HMDBP13902); also called 5-HT-2, 5-HT-2A, Serotonin receptor 2A

Organism: Pongo pygmaeus
Specific function: G-protein coupled receptor for 5-hydroxytryptamine (serotonin). Also functions as a receptor for various drugs and psychoactive substances, including mescaline, psilocybin, 1-(2,5-dimethoxy-4-iodophenyl)-2-aminopropane (DOI) and lysergic acid diethylamide (LSD). Ligand binding causes a conformation change that triggers signaling via guanine nucleotide-binding proteins (G proteins) and modulates the activity of down-stream effectors. Beta-arrestin family members inhibit signaling via G proteins and mediate activation of alternative signaling pathways. Signaling activates phospholipase C and a phosphatidylinositol-calcium second messenger system that modulates the activity of phosphatidylinositol 3-kinase and promotes the release of Ca(2+) ions from intracellular stores. Affects neural activity, perception, cognition and mood. Plays a role in the regulation of behavior, including responses to anxiogenic situations and psychoactive substances. Plays a role in intestinal smooth muscle contraction, and may play a role in arterial vasoconstriction (By similarity).
Domains: 7tm_1 (PF00001)

Associated metabolites:
mescaline

Gene Ontology:
Biological process: behavior
Cellular component: presynapse; integral to plasma membrane; dendrite; axon; caveola; cytoplasmic vesicle
Molecular function: G protein-coupled serotonin receptor activity

References:
PMID 15014171